Organism: Homo sapiens

Ligands in cell-cell communication lists:
1. BMP2 (Bone morphogenetic protein 2): listed by CellChatDB (via LIANA), CellPhoneDB (via LIANA), Cellinker (via LIANA), ICELLNET (via LIANA), LIANA consensus, OmniPath ligrecextra; stimulation; PMID 18436533, 15064755, 27252362, 26893264
2. BMP4 (Bone morphogenetic protein 4): listed by CellChatDB (via LIANA), CellPhoneDB (via LIANA), Cellinker (via LIANA), ICELLNET (via LIANA), LIANA consensus, OmniPath ligrecextra; stimulation; PMID 18436533, 27252362, 26893264
3. BMP5 (Bone morphogenetic protein 5): listed by CellChatDB (via LIANA), CellPhoneDB (via LIANA), Cellinker (via LIANA), ICELLNET (via LIANA), LIANA consensus, OmniPath ligrecextra; stimulation; PMID 27252362, 26893264, 27481709
4. BMP6 (Bone morphogenetic protein 6): listed by CellChatDB (via LIANA), CellPhoneDB (via LIANA), Cellinker (via LIANA), ICELLNET (via LIANA), LIANA consensus, OmniPath ligrecextra; stimulation; PMID 27252362, 26893264, 27481709, 26047946
5. BMP7 (Bone morphogenetic protein 7): listed by CellChatDB (via LIANA), CellPhoneDB (via LIANA), Cellinker (via LIANA), ICELLNET (via LIANA), LIANA consensus, OmniPath ligrecextra; stimulation; PMID 9748228, 27252362, 26893264, 27481709, 26047946
6. BMP8A (Bone morphogenetic protein 8A): listed by CellChatDB (via LIANA), CellPhoneDB (via LIANA), Cellinker (via LIANA), ICELLNET (via LIANA), LIANA consensus, OmniPath ligrecextra; stimulation; PMID 26893264, 27481709
7. GDF5 (Growth/differentiation factor 5): listed by CellChatDB (via LIANA), CellPhoneDB (via LIANA), Cellinker (via LIANA), ICELLNET (via LIANA), LIANA consensus, OmniPath ligrecextra; stimulation; PMID 27252362, 26893264, 27481709, 8702914
8. GDF6 (Growth/differentiation factor 6): listed by CellChatDB (via LIANA), CellPhoneDB (via LIANA), Cellinker (via LIANA), ICELLNET (via LIANA), LIANA consensus, OmniPath ligrecextra; stimulation; PMID 27252362, 26893264, 27481709
9. GDF7 (Growth/differentiation factor 7): listed by CellChatDB (via LIANA), CellPhoneDB (via LIANA), Cellinker (via LIANA), ICELLNET (via LIANA), LIANA consensus, OmniPath ligrecextra; stimulation; PMID 27252362, 26893264, 27481709
10. BMP8B (Bone morphogenetic protein 8B): listed by CellChatDB (via LIANA), Cellinker (via LIANA), ICELLNET (via LIANA), LIANA consensus
11. BAMBI (BMP and activin membrane-bound inhibitor homolog): listed by OmniPath ligrecextra; inhibition

Receptor: ACVR2B+BMPR1B